Shikimate kinase (gene AROK, UniProt Q6G1N9, HMDBP12936); also called SK

Organism: Bartonella henselae str. Houston-1
EC: 2.7.1.71
Specific function: Catalyzes the specific phosphorylation of the 3-hydroxyl group of shikimic acid using ATP as a cosubstrate.
Domains: SKI (PF01202)

Associated metabolites:
D-Erythrose

Pathways:
Biosynthesis of amino acids (map01230); Biosynthesis of secondary metabolites (map01110); chorismate biosynthesis; Phenylalanine, tyrosine and tryptophan biosynthesis (map00400)

Gene Ontology:
Biological process: cellular amino acid biosynthetic process; aromatic amino acid family biosynthetic process; chorismate biosynthetic process
Cellular component: cytoplasm
Molecular function: magnesium ion binding; ATP binding; shikimate kinase activity

References:
PMID 15210978